L-arginine biosynthesis in Zymomonas mobilis subsp. mobilis (strain ATCC 31821 / ZM4 / CP4)

Class: Amino-acid biosynthesis

Sub-pathway: L-ornithine and N-acetyl-L-glutamate from L-glutamate and N(2)-acetyl-L-ornithine (cyclic)
Step 1 of 1: Arginine biosynthesis bifunctional protein ArgJ, gene argJ (ZMO0923), UniProt Q5NP13, EC 2.3.1.35, 2.3.1.1
  N(2)-acetyl-L-ornithine + L-glutamate = N-acetyl-L-glutamate + L-ornithine [RHEA:15349]
  L-glutamate + acetyl-CoA = N-acetyl-L-glutamate + CoA + H(+) [RHEA:24292]
  Location: Cytoplasm
  Function: Catalyzes two activities which are involved in the cyclic version of arginine biosynthesis: the synthesis of N-acetylglutamate from glutamate and acetyl-CoA as the acetyl donor, and of ornithine by transacetylation between N(2)-acetylornithine and glutamate.
  Evidence for the pathway: by sequence model

Sub-pathway: N(2)-acetyl-L-ornithine from L-glutamate
Step 1 of 4: Arginine biosynthesis bifunctional protein ArgJ, gene argJ (ZMO0923), UniProt Q5NP13, EC 2.3.1.35, 2.3.1.1
  N(2)-acetyl-L-ornithine + L-glutamate = N-acetyl-L-glutamate + L-ornithine [RHEA:15349]
  L-glutamate + acetyl-CoA = N-acetyl-L-glutamate + CoA + H(+) [RHEA:24292]
  Location: Cytoplasm
  Function: Catalyzes two activities which are involved in the cyclic version of arginine biosynthesis: the synthesis of N-acetylglutamate from glutamate and acetyl-CoA as the acetyl donor, and of ornithine by transacetylation between N(2)-acetylornithine and glutamate.
  Evidence for the pathway: by sequence model
Step 2 of 4: Acetylglutamate kinase, gene argB (ZMO1494), UniProt Q5NME2, EC 2.7.2.8
  N-acetyl-L-glutamate + ATP = N-acetyl-L-glutamyl 5-phosphate + ADP [RHEA:14629]
  Location: Cytoplasm
  Function: Catalyzes the ATP-dependent phosphorylation of N-acetyl-L-glutamate.
  Evidence for the pathway: by sequence model

Sub-pathway: carbamoyl phosphate from bicarbonate
Step 1 of 1: Carbamoyl phosphate synthase small chain, gene carA (ZMO1618), UniProt O50235, EC 6.3.5.5
  hydrogencarbonate + L-glutamine + 2 ATP + H2O = carbamoyl phosphate + L-glutamate + 2 ADP + phosphate + 2 H(+) [RHEA:18633]
  L-glutamine + H2O = L-glutamate + NH4(+) [RHEA:15889]
  Function: Small subunit of the glutamine-dependent carbamoyl phosphate synthetase (CPSase). CPSase catalyzes the formation of carbamoyl phosphate from the ammonia moiety of glutamine, carbonate, and phosphate donated by ATP, constituting the first step of 2 biosynthetic pathways, one leading to arginine and/or urea and the other to pyrimidine nucleotides. The small subunit (glutamine amidotransferase) binds and cleaves glutamine to supply the large subunit with the substrate ammonia.
  Evidence for the pathway: by sequence model
Step 1 of 1: Carbamoyl phosphate synthase large chain, gene carB (ZMO1617), UniProt O50236, EC 6.3.4.16, 6.3.5.5
  hydrogencarbonate + L-glutamine + 2 ATP + H2O = carbamoyl phosphate + L-glutamate + 2 ADP + phosphate + 2 H(+) [RHEA:18633]
  hydrogencarbonate + NH4(+) + 2 ATP = carbamoyl phosphate + 2 ADP + phosphate + 2 H(+) [RHEA:18029]
  Cofactors: Mg(2+), Mn(2+)
  Evidence for the pathway: by sequence model

Sub-pathway: L-arginine from L-ornithine and carbamoyl phosphate
Step 2 of 3: Argininosuccinate synthase, gene argG (ZMO1036), UniProt Q5NNQ0, EC 6.3.4.5
  L-citrulline + L-aspartate + ATP = 2-(N(omega)-L-arginino)succinate + AMP + diphosphate + H(+) [RHEA:10932]
  Location: Cytoplasm
  Evidence for the pathway: by sequence model
Step 3 of 3: Argininosuccinate lyase, gene argH (ZMO1770), UniProt Q9Z660, EC 4.3.2.1
  2-(N(omega)-L-arginino)succinate = fumarate + L-arginine [RHEA:24020]
  Location: Cytoplasm
  Evidence for the pathway: by sequence model
